VAMP9P (Homo sapiens): relations recorded in Comparative Toxicogenomics Database

VAMP9P is affected by aristolochic acid A [PMID 33212167].